Relations of Homo sapiens TPM3 in Comparative Toxicogenomics Database, through Pathway Commons
Pathway Commons computed the links between genes from records about chemicals. Many just mean that two genes share a chemical or a treatment in the cited papers.

TPM3 has its expression controlled by FGF2 [PMID 37664457]; INS [PMID 28628672]; PPARG [PMID 19369484].
TPM3 has its state changed by AQP7 [PMID 11972053, 32406909]; AQP9 [PMID 11972053, 19341753, 32406909]; AS3MT [PMID 28537708, 32406909]; CTSL [PMID 23968587, 32406909]; GSTO1 [PMID 16930657, 32406909]; OGA; PNP [PMID 12928150, 19248796, 32406909]; SLCO1B1 [PMID 16479312, 32406909].
TPM3 is affected by 17beta-estradiol [PMID 16474171, 20068009, 30077407]; 2,3,7,8-tetrachlorodibenzodioxine [PMID 21570461, 22574217, 34747641]; 2-methylcholine [PMID 21179406]; 3-isobutyl-1-methyl-7H-xanthine [PMID 28628672]; 5-aza-2'-deoxycytidine [PMID 19294695, 21095227, 23300844]; Arsenic [PMID 25304211]; Arsenic Trioxide [PMID 19364129]; CGP 52608 [PMID 28238834]; Copper [PMID 20971185, 30911355]; Cuprizon [PMID 34122009]; Rosiglitazone [PMID 19369484, 19556978]; acrolein [PMID 32699268]; all-trans-retinoic acid [PMID 23724009, 33167477]; alpha-pinene [PMID 32699268]; arsenite(3-) [PMID 32406909]; atrazine [PMID 25275270]; benzatropine [PMID 34122009]; benzo[a]pyrene [PMID 27901495, 30157460]; bis(2-ethylhexyl) phthalate [PMID 31163220]; bisphenol A [PMID 16474171, 28628672, 30816183, 34186270, 35999755, 37567409 and 1 more]; bisphenol F [PMID 28628672, 34186270]; butanal [PMID 26079696]; caffeine [PMID 35688186]; chelator [PMID 30911355]; cisplatin [PMID 23300844].
TPM3 is affected by clozapine [PMID 34122009]; copper(II) sulfate [PMID 19549813]; dexamethasone [PMID 28628672]; diuron [PMID 35967413]; doxorubicin [PMID 29803840]; enzyme inhibitor [PMID 23301498]; ethyl methanesulfonate [PMID 23649840]; formaldehyde [PMID 23649840]; gallic acid [PMID 34408198]; genistein [PMID 16474171]; indometacin [PMID 28628672]; ivermectin [PMID 32959892]; lead(0) [PMID 28903495]; mesalamine [PMID 19369484]; methyl methanesulfonate [PMID 23649840]; nickel atom [PMID 25583101]; ochratoxin A [PMID 22124623]; ozone [PMID 32699268]; penconazole [PMID 23811263]; phenethyl isothiocyanate; polychlorobiphenyl [PMID 16474171]; sodium arsenite [PMID 29361514, 34032870]; sulfasalazine [PMID 19369484]; sunitinib [PMID 31533062]; trichostatin A [PMID 19294695].
TPM3 is affected by valproic acid [PMID 23179753, 28001369]; volatile organic compound [PMID 32699268].
TPM3 is in a complex with G3BP1; RORA.